Organism: Roseiflexus sp. RS-1
Source: RegPrecise 3
Regulator type: Transcription factor
Regulation mode: activator
Size: 2 genes in 1 operons
Method: comparative genomics reconstruction; positions are relative to the first gene's start codon

Regulated operons:
- Rcas_3898-Rcas_3899. Site: AACTTGCGCCAGCGCAACGA at -105 (score 6.5). Genes: Rcas_3898 (RoseRS_0596): Cytochrome c family protein involved in nitrosative stress; Rcas_3899 (RoseRS_0597): hypothetical protein involved in nitrosative stress.

Regulon: HcpR regulon
Biological process: Nitrosative stress response
Effector: Nitric oxide
Regulator family: CRP
Regulator locus tag: RoseRS_0595
Regulog: HcpR - Chloroflexia
